Curated chemical-gene interactions, Comparative Toxicogenomics Database (part 1 of 2)
Organism: Homo sapiens

The compound results in increased expression of mRNA:
- DNMT1, DNMT3A, DNMT3B, HDAC5, HDAC6 (PMID 40077783)
- TFF1 (PMID 22562034)
- TPH1 (PMID 36539404)

The compound binds to protein:
- ALB (PMID 25577062)

The compound results in increased stability of protein:
- ALB (PMID 25577062)

The compound results in increased activity of protein:
- ESR1 (PMID 22562034)

Interactions in context:
- [Glycochenodeoxycholic Acid co-treated with Deoxycholic Acid co-treated with Chenodeoxycholic Acid co-treated with Glycodeoxycholic Acid co-treated with Glycocholic Acid co-treated with the compound] results in decreased expression of ABCB1 mRNA (PMID 33819548)
- [Glycochenodeoxycholic Acid co-treated with Deoxycholic Acid co-treated with Chenodeoxycholic Acid co-treated with Glycodeoxycholic Acid co-treated with Glycocholic Acid co-treated with the compound] results in decreased expression of ABCB4 mRNA (PMID 33819548)
- [Glycochenodeoxycholic Acid co-treated with Deoxycholic Acid co-treated with Chenodeoxycholic Acid co-treated with Glycodeoxycholic Acid co-treated with Glycocholic Acid co-treated with the compound] results in increased expression of ABCC1 mRNA (PMID 33819548)
- [Glycochenodeoxycholic Acid co-treated with Deoxycholic Acid co-treated with Chenodeoxycholic Acid co-treated with Glycodeoxycholic Acid co-treated with Glycocholic Acid co-treated with the compound] results in decreased expression of ABCC2 mRNA (PMID 33819548)
- [Glycochenodeoxycholic Acid co-treated with Deoxycholic Acid co-treated with Chenodeoxycholic Acid co-treated with Glycodeoxycholic Acid co-treated with Glycocholic Acid co-treated with the compound] results in decreased expression of ABCC3 mRNA (PMID 33819548)
- [Glycochenodeoxycholic Acid co-treated with Deoxycholic Acid co-treated with Chenodeoxycholic Acid co-treated with Glycodeoxycholic Acid co-treated with Glycocholic Acid co-treated with the compound] results in increased expression of ABCC4 mRNA (PMID 33819548)
- [Glycochenodeoxycholic Acid co-treated with Deoxycholic Acid co-treated with Chenodeoxycholic Acid co-treated with Glycodeoxycholic Acid co-treated with Glycocholic Acid co-treated with the compound] results in decreased expression of ABCG2 mRNA (PMID 33819548)
- [Glycochenodeoxycholic Acid co-treated with Deoxycholic Acid co-treated with Chenodeoxycholic Acid co-treated with Glycodeoxycholic Acid co-treated with Glycocholic Acid co-treated with the compound] results in decreased expression of ABCG5 mRNA (PMID 33819548)
- [Glycochenodeoxycholic Acid co-treated with Deoxycholic Acid co-treated with Chenodeoxycholic Acid co-treated with Glycodeoxycholic Acid co-treated with Glycocholic Acid co-treated with the compound] results in decreased expression of ABCG8 mRNA (PMID 33819548)
- [the compound co-treated with Glycochenodeoxycholic Acid co-treated with Deoxycholic Acid co-treated with Chenodeoxycholic Acid co-treated with Glycodeoxycholic Acid co-treated with Glycocholic Acid] results in decreased expression of ACSM2A mRNA (PMID 34589561)
- [Glycochenodeoxycholic Acid co-treated with Deoxycholic Acid co-treated with Chenodeoxycholic Acid co-treated with Glycodeoxycholic Acid co-treated with Glycocholic Acid co-treated with the compound] results in increased expression of ADGRG1 mRNA (PMID 33819548)
- [the compound co-treated with Glycochenodeoxycholic Acid co-treated with Deoxycholic Acid co-treated with Chenodeoxycholic Acid co-treated with Glycodeoxycholic Acid co-treated with Glycocholic Acid] results in decreased expression of ADH1A mRNA (PMID 34589561)
- [Glycochenodeoxycholic Acid co-treated with Deoxycholic Acid co-treated with Chenodeoxycholic Acid co-treated with Glycodeoxycholic Acid co-treated with Glycocholic Acid co-treated with the compound] results in decreased expression of ADH1C mRNA (PMID 33819548)
- [Glycochenodeoxycholic Acid co-treated with Deoxycholic Acid co-treated with Chenodeoxycholic Acid co-treated with Glycodeoxycholic Acid co-treated with Glycocholic Acid co-treated with the compound] results in decreased expression of ADH4 mRNA (PMID 33819548)
- [the compound co-treated with Glycochenodeoxycholic Acid co-treated with Deoxycholic Acid co-treated with Chenodeoxycholic Acid co-treated with Glycodeoxycholic Acid co-treated with Glycocholic Acid] results in decreased expression of ADH4 mRNA (PMID 34589561)
- [Glycochenodeoxycholic Acid co-treated with Deoxycholic Acid co-treated with Chenodeoxycholic Acid co-treated with Glycodeoxycholic Acid co-treated with Glycocholic Acid co-treated with the compound] results in decreased expression of ADH6 mRNA (PMID 33819548)
- [the compound co-treated with Glycochenodeoxycholic Acid co-treated with Deoxycholic Acid co-treated with Chenodeoxycholic Acid co-treated with Glycodeoxycholic Acid co-treated with Glycocholic Acid] results in decreased expression of AFM mRNA (PMID 34589561)
- [the compound co-treated with Glycochenodeoxycholic Acid co-treated with Deoxycholic Acid co-treated with Chenodeoxycholic Acid co-treated with Glycodeoxycholic Acid co-treated with Glycocholic Acid] results in decreased expression of AHSG mRNA (PMID 34589561)
- [the compound co-treated with Glycochenodeoxycholic Acid co-treated with Deoxycholic Acid co-treated with Chenodeoxycholic Acid co-treated with Glycodeoxycholic Acid co-treated with Glycocholic Acid] results in increased expression of AKR1C1 mRNA (PMID 34589561)
- [Glycochenodeoxycholic Acid co-treated with Deoxycholic Acid co-treated with Chenodeoxycholic Acid co-treated with Glycodeoxycholic Acid co-treated with Glycocholic Acid co-treated with the compound] results in decreased expression of AKR1C4 mRNA (PMID 33819548)
- [Glycochenodeoxycholic Acid co-treated with Deoxycholic Acid co-treated with Chenodeoxycholic Acid co-treated with Glycodeoxycholic Acid co-treated with Glycocholic Acid co-treated with the compound] results in decreased expression of AKR1D1 mRNA (PMID 33819548)
- [Glycochenodeoxycholic Acid co-treated with Deoxycholic Acid co-treated with Chenodeoxycholic Acid co-treated with Glycodeoxycholic Acid co-treated with Glycocholic Acid co-treated with the compound] results in decreased expression of AKR7A2 mRNA (PMID 33819548)
- [Glycochenodeoxycholic Acid co-treated with Deoxycholic Acid co-treated with Chenodeoxycholic Acid co-treated with Glycodeoxycholic Acid co-treated with Glycocholic Acid co-treated with the compound] results in decreased expression of AKR7A3 mRNA (PMID 33819548)
- [Glycochenodeoxycholic Acid co-treated with Deoxycholic Acid co-treated with Chenodeoxycholic Acid co-treated with Glycodeoxycholic Acid co-treated with Glycocholic Acid co-treated with the compound] results in decreased expression of ALB mRNA (PMID 33819548)
- the compound affects the folding of and affects the polymerization of ALB protein (PMID 29028503)
- [the compound co-treated with Glycochenodeoxycholic Acid co-treated with Deoxycholic Acid co-treated with Chenodeoxycholic Acid co-treated with Glycodeoxycholic Acid co-treated with Glycocholic Acid] results in decreased expression of ALDOB mRNA (PMID 34589561)
- [Glycochenodeoxycholic Acid co-treated with Deoxycholic Acid co-treated with Chenodeoxycholic Acid co-treated with Glycodeoxycholic Acid co-treated with Glycocholic Acid co-treated with the compound] results in increased expression of AMPD3 mRNA (PMID 33819548)
- [the compound co-treated with Glycochenodeoxycholic Acid co-treated with Deoxycholic Acid co-treated with Chenodeoxycholic Acid co-treated with Glycodeoxycholic Acid co-treated with Glycocholic Acid] results in decreased expression of ANGPTL3 mRNA (PMID 34589561)
- [Glycochenodeoxycholic Acid co-treated with Deoxycholic Acid co-treated with Chenodeoxycholic Acid co-treated with Glycodeoxycholic Acid co-treated with Glycocholic Acid co-treated with the compound] results in decreased expression of APOA1 mRNA (PMID 33819548)
- [the compound co-treated with Glycochenodeoxycholic Acid co-treated with Deoxycholic Acid co-treated with Chenodeoxycholic Acid co-treated with Glycodeoxycholic Acid co-treated with Glycocholic Acid] results in decreased expression of ARG1 mRNA (PMID 34589561)
- [the compound co-treated with Glycochenodeoxycholic Acid co-treated with Deoxycholic Acid co-treated with Chenodeoxycholic Acid co-treated with Glycodeoxycholic Acid co-treated with Glycocholic Acid] results in increased expression of ARG2 mRNA (PMID 34589561)
- [Glycochenodeoxycholic Acid co-treated with Deoxycholic Acid co-treated with Chenodeoxycholic Acid co-treated with Glycodeoxycholic Acid co-treated with Glycocholic Acid co-treated with the compound] results in decreased expression of ATP8B1 mRNA (PMID 33819548)
- [the compound co-treated with Glycochenodeoxycholic Acid co-treated with Deoxycholic Acid co-treated with Chenodeoxycholic Acid co-treated with Glycodeoxycholic Acid co-treated with Glycocholic Acid] results in increased expression of ATP8B5P mRNA (PMID 34589561)
- [Glycochenodeoxycholic Acid co-treated with Deoxycholic Acid co-treated with Chenodeoxycholic Acid co-treated with Glycodeoxycholic Acid co-treated with Glycocholic Acid co-treated with the compound] results in decreased expression of BAAT mRNA (PMID 33819548)
- [Glycochenodeoxycholic Acid co-treated with Deoxycholic Acid co-treated with Chenodeoxycholic Acid co-treated with Glycodeoxycholic Acid co-treated with Glycocholic Acid co-treated with the compound] results in increased expression of BACH1 mRNA (PMID 33819548)
- [Glycochenodeoxycholic Acid co-treated with Deoxycholic Acid co-treated with Chenodeoxycholic Acid co-treated with Glycodeoxycholic Acid co-treated with Glycocholic Acid co-treated with the compound] results in increased expression of BCL2L1 mRNA (PMID 33819548)
- [the compound co-treated with Glycochenodeoxycholic Acid co-treated with Deoxycholic Acid co-treated with Chenodeoxycholic Acid co-treated with Glycodeoxycholic Acid co-treated with Glycocholic Acid] results in increased expression of CALB1 mRNA (PMID 34589561)
- [Glycochenodeoxycholic Acid co-treated with Deoxycholic Acid co-treated with Chenodeoxycholic Acid co-treated with Glycodeoxycholic Acid co-treated with Glycocholic Acid co-treated with the compound] results in decreased expression of CAT mRNA (PMID 33819548)
- [the compound co-treated with Glycochenodeoxycholic Acid co-treated with Deoxycholic Acid co-treated with Chenodeoxycholic Acid co-treated with Glycodeoxycholic Acid co-treated with Glycocholic Acid] results in increased expression of CCL2 mRNA (PMID 34589561)
- [the compound co-treated with Glycochenodeoxycholic Acid co-treated with Deoxycholic Acid co-treated with Chenodeoxycholic Acid co-treated with Glycodeoxycholic Acid co-treated with Glycocholic Acid] results in decreased expression of CFHR4 mRNA (PMID 34589561)
- [the compound co-treated with Glycochenodeoxycholic Acid co-treated with Deoxycholic Acid co-treated with Chenodeoxycholic Acid co-treated with Glycodeoxycholic Acid co-treated with Glycocholic Acid] results in decreased expression of CPS1 mRNA (PMID 34589561)
- [Glycochenodeoxycholic Acid co-treated with Deoxycholic Acid co-treated with Chenodeoxycholic Acid co-treated with Glycodeoxycholic Acid co-treated with Glycocholic Acid co-treated with the compound] results in increased expression of CSF1 mRNA (PMID 33819548)
- [Glycochenodeoxycholic Acid co-treated with Deoxycholic Acid co-treated with Chenodeoxycholic Acid co-treated with Glycodeoxycholic Acid co-treated with Glycocholic Acid co-treated with the compound] results in increased expression of CXCL8 mRNA (PMID 33819548)
- [the compound co-treated with Glycochenodeoxycholic Acid co-treated with Deoxycholic Acid co-treated with Chenodeoxycholic Acid co-treated with Glycodeoxycholic Acid co-treated with Glycocholic Acid] results in increased expression of CXCL8 mRNA (PMID 34589561)
- [Glycochenodeoxycholic Acid co-treated with Deoxycholic Acid co-treated with Chenodeoxycholic Acid co-treated with Glycodeoxycholic Acid co-treated with Glycocholic Acid co-treated with the compound] results in decreased expression of CYP2A6 mRNA (PMID 33819548)
- [Glycochenodeoxycholic Acid co-treated with Deoxycholic Acid co-treated with Chenodeoxycholic Acid co-treated with Glycodeoxycholic Acid co-treated with Glycocholic Acid co-treated with the compound] results in decreased expression of CYP2B6 mRNA (PMID 33819548)
- [Glycochenodeoxycholic Acid co-treated with Deoxycholic Acid co-treated with Chenodeoxycholic Acid co-treated with Glycodeoxycholic Acid co-treated with Glycocholic Acid co-treated with the compound] results in decreased expression of CYP2C18 mRNA (PMID 33819548)
- [the compound co-treated with Glycochenodeoxycholic Acid co-treated with Deoxycholic Acid co-treated with Chenodeoxycholic Acid co-treated with Glycodeoxycholic Acid co-treated with Glycocholic Acid] results in decreased expression of CYP2C8 mRNA (PMID 34589561)
- [Glycochenodeoxycholic Acid co-treated with Deoxycholic Acid co-treated with Chenodeoxycholic Acid co-treated with Glycodeoxycholic Acid co-treated with Glycocholic Acid co-treated with the compound] results in decreased expression of CYP2C9 mRNA (PMID 33819548)
- [the compound co-treated with Glycochenodeoxycholic Acid co-treated with Deoxycholic Acid co-treated with Chenodeoxycholic Acid co-treated with Glycodeoxycholic Acid co-treated with Glycocholic Acid] results in decreased expression of CYP2C9 mRNA (PMID 34589561)
- [the compound co-treated with Glycochenodeoxycholic Acid co-treated with Deoxycholic Acid co-treated with Chenodeoxycholic Acid co-treated with Glycodeoxycholic Acid co-treated with Glycocholic Acid] results in decreased expression of CYP2E1 mRNA (PMID 34589561)
- [Glycochenodeoxycholic Acid co-treated with Deoxycholic Acid co-treated with Chenodeoxycholic Acid co-treated with Glycodeoxycholic Acid co-treated with Glycocholic Acid co-treated with the compound] results in decreased expression of CYP3A4 mRNA (PMID 33819548)
- [Glycochenodeoxycholic Acid co-treated with Deoxycholic Acid co-treated with Chenodeoxycholic Acid co-treated with Glycodeoxycholic Acid co-treated with Glycocholic Acid co-treated with the compound] results in decreased expression of CYP3A5 mRNA (PMID 33819548)
- [the compound co-treated with Glycochenodeoxycholic Acid co-treated with Deoxycholic Acid co-treated with Chenodeoxycholic Acid co-treated with Glycodeoxycholic Acid co-treated with Glycocholic Acid] results in decreased expression of CYP4A11 mRNA (PMID 34589561)
- [Glycochenodeoxycholic Acid co-treated with Deoxycholic Acid co-treated with Chenodeoxycholic Acid co-treated with Glycodeoxycholic Acid co-treated with Glycocholic Acid co-treated with the compound] results in decreased expression of CYP7A1 mRNA (PMID 33819548)
- [the compound co-treated with Glycochenodeoxycholic Acid co-treated with Deoxycholic Acid co-treated with Chenodeoxycholic Acid co-treated with Glycodeoxycholic Acid co-treated with Glycocholic Acid] results in decreased expression of CYP7A1 mRNA (PMID 34589561)
- [Glycochenodeoxycholic Acid co-treated with Deoxycholic Acid co-treated with Chenodeoxycholic Acid co-treated with Glycodeoxycholic Acid co-treated with Glycocholic Acid co-treated with the compound] results in decreased expression of CYP7B1 mRNA (PMID 33819548)
- [Glycochenodeoxycholic Acid co-treated with Deoxycholic Acid co-treated with Chenodeoxycholic Acid co-treated with Glycodeoxycholic Acid co-treated with Glycocholic Acid co-treated with the compound] results in decreased expression of CYP8B1 mRNA (PMID 33819548)
- [Glycochenodeoxycholic Acid co-treated with Deoxycholic Acid co-treated with Chenodeoxycholic Acid co-treated with Glycodeoxycholic Acid co-treated with Glycocholic Acid co-treated with the compound] results in decreased expression of DNAJB9 mRNA (PMID 33819548)
- [Glycochenodeoxycholic Acid co-treated with Deoxycholic Acid co-treated with Chenodeoxycholic Acid co-treated with Glycodeoxycholic Acid co-treated with Glycocholic Acid co-treated with the compound] results in increased expression of DNAJC10 mRNA (PMID 33819548)
- [Glycochenodeoxycholic Acid co-treated with Deoxycholic Acid co-treated with Chenodeoxycholic Acid co-treated with Glycodeoxycholic Acid co-treated with Glycocholic Acid co-treated with the compound] results in increased expression of DNAJC18 mRNA (PMID 33819548)
- [Glycochenodeoxycholic Acid co-treated with Deoxycholic Acid co-treated with Chenodeoxycholic Acid co-treated with Glycodeoxycholic Acid co-treated with Glycocholic Acid co-treated with the compound] results in decreased expression of DNAJC9 mRNA (PMID 33819548)
- [the compound co-treated with Glycochenodeoxycholic Acid co-treated with Deoxycholic Acid co-treated with Chenodeoxycholic Acid co-treated with Glycodeoxycholic Acid co-treated with Glycocholic Acid] results in increased expression of DNER mRNA (PMID 34589561)
- [the compound co-treated with Glycochenodeoxycholic Acid co-treated with Deoxycholic Acid co-treated with Chenodeoxycholic Acid co-treated with Glycodeoxycholic Acid co-treated with Glycocholic Acid] results in increased expression of EBI3 mRNA (PMID 34589561)
- [Glycochenodeoxycholic Acid co-treated with Deoxycholic Acid co-treated with Chenodeoxycholic Acid co-treated with Glycodeoxycholic Acid co-treated with Glycocholic Acid co-treated with the compound] results in increased expression of EIF2AK3 mRNA (PMID 33819548)
- Fulvestrant inhibits the reaction [the compound results in increased activity of ESR1 protein] (PMID 22562034)
- [the compound co-treated with Glycochenodeoxycholic Acid co-treated with Deoxycholic Acid co-treated with Chenodeoxycholic Acid co-treated with Glycodeoxycholic Acid co-treated with Glycocholic Acid] results in increased expression of EVI2B mRNA (PMID 34589561)
- [the compound co-treated with Glycochenodeoxycholic Acid co-treated with Deoxycholic Acid co-treated with Chenodeoxycholic Acid co-treated with Glycodeoxycholic Acid co-treated with Glycocholic Acid] results in decreased expression of F13B mRNA (PMID 34589561)
- [the compound co-treated with Glycochenodeoxycholic Acid co-treated with Deoxycholic Acid co-treated with Chenodeoxycholic Acid co-treated with Glycodeoxycholic Acid co-treated with Glycocholic Acid] results in decreased expression of F9 mRNA (PMID 34589561)
- [the compound co-treated with Glycochenodeoxycholic Acid co-treated with Deoxycholic Acid co-treated with Chenodeoxycholic Acid co-treated with Glycodeoxycholic Acid co-treated with Glycocholic Acid] results in decreased expression of FABP1 mRNA (PMID 34589561)
- [Glycochenodeoxycholic Acid co-treated with Deoxycholic Acid co-treated with Chenodeoxycholic Acid co-treated with Glycodeoxycholic Acid co-treated with Glycocholic Acid co-treated with the compound] results in decreased expression of FMO1 mRNA (PMID 33819548)
- [Glycochenodeoxycholic Acid co-treated with Deoxycholic Acid co-treated with Chenodeoxycholic Acid co-treated with Glycodeoxycholic Acid co-treated with Glycocholic Acid co-treated with the compound] results in increased expression of FTH1 mRNA (PMID 33819548)
- [the compound co-treated with Glycochenodeoxycholic Acid co-treated with Deoxycholic Acid co-treated with Chenodeoxycholic Acid co-treated with Glycodeoxycholic Acid co-treated with Glycocholic Acid] results in decreased expression of G6PC mRNA (PMID 34589561)
- [the compound co-treated with Glycochenodeoxycholic Acid co-treated with Deoxycholic Acid co-treated with Chenodeoxycholic Acid co-treated with Glycodeoxycholic Acid co-treated with Glycocholic Acid] results in decreased expression of GBA3 mRNA (PMID 34589561)
- [Glycochenodeoxycholic Acid co-treated with Deoxycholic Acid co-treated with Chenodeoxycholic Acid co-treated with Glycodeoxycholic Acid co-treated with Glycocholic Acid co-treated with the compound] results in increased expression of GCLM mRNA (PMID 33819548)
- [Glycochenodeoxycholic Acid co-treated with Deoxycholic Acid co-treated with Chenodeoxycholic Acid co-treated with Glycodeoxycholic Acid co-treated with Glycocholic Acid co-treated with the compound] results in decreased expression of GJB2 mRNA (PMID 33819548)
- [the compound co-treated with Glycochenodeoxycholic Acid co-treated with Deoxycholic Acid co-treated with Chenodeoxycholic Acid co-treated with Glycodeoxycholic Acid co-treated with Glycocholic Acid] results in decreased expression of GPR88 mRNA (PMID 34589561)
- [Glycochenodeoxycholic Acid co-treated with Deoxycholic Acid co-treated with Chenodeoxycholic Acid co-treated with Glycodeoxycholic Acid co-treated with Glycocholic Acid co-treated with the compound] results in increased expression of GPRC5B mRNA (PMID 33819548)
- [Glycochenodeoxycholic Acid co-treated with Deoxycholic Acid co-treated with Chenodeoxycholic Acid co-treated with Glycodeoxycholic Acid co-treated with Glycocholic Acid co-treated with the compound] results in decreased expression of GSTA1 mRNA (PMID 33819548)
- [Glycochenodeoxycholic Acid co-treated with Deoxycholic Acid co-treated with Chenodeoxycholic Acid co-treated with Glycodeoxycholic Acid co-treated with Glycocholic Acid co-treated with the compound] results in decreased expression of GSTA3 mRNA (PMID 33819548)
- [Glycochenodeoxycholic Acid co-treated with Deoxycholic Acid co-treated with Chenodeoxycholic Acid co-treated with Glycodeoxycholic Acid co-treated with Glycocholic Acid co-treated with the compound] results in decreased expression of GSTA4 mRNA (PMID 33819548)
- [Glycochenodeoxycholic Acid co-treated with Deoxycholic Acid co-treated with Chenodeoxycholic Acid co-treated with Glycodeoxycholic Acid co-treated with Glycocholic Acid co-treated with the compound] results in decreased expression of GSTT1 mRNA (PMID 33819548)
- [the compound co-treated with Glycochenodeoxycholic Acid co-treated with Deoxycholic Acid co-treated with Chenodeoxycholic Acid co-treated with Glycodeoxycholic Acid co-treated with Glycocholic Acid] results in decreased expression of HMGCS2 mRNA (PMID 34589561)
- HNMT gene SNP affects the susceptibility to [6-hydroxy-5-((p- sulfophenyl)azo)-2-naphthalenesulfonic acid disodium salt co-treated with azo rubin S co-treated with the compound co-treated with ponceau 4R co-treated with Sodium Benzoate] (PMID 20551163)
- [Glycochenodeoxycholic Acid co-treated with Deoxycholic Acid co-treated with Chenodeoxycholic Acid co-treated with Glycodeoxycholic Acid co-treated with Glycocholic Acid co-treated with the compound] results in decreased expression of HPX mRNA (PMID 33819548)

Compound: Tartrazine (MeSH D013645)
